Transcription factor: Foxp3 (forkhead box P3)
Species: Mus musculus
Database: TRRUST v2
Content: regulatory links found by sentence-based text mining and checked by hand

Activated targets (5):
- Ctla4 (cytotoxic T-lymphocyte-associated protein 4): PMID 17028180, 16873067
- Il22 (interleukin 22): PMID 25194055
- Il2ra (interleukin 2 receptor, alpha chain): PMID 17028180
- Opn1sw (opsin 1 (cone pigments), short-wave-sensitive (color blindness, tritan)): PMID 19014374
- Tnfrsf18 (tumor necrosis factor receptor superfamily, member 18): PMID 17028180

Repressed targets (6):
- Brca1 (breast cancer 1, early onset): PMID 23319807
- Erbb2 (erb-b2 receptor tyrosine kinase 2): PMID 17570480
- Ifng (interferon gamma): PMID 17028180
- Il17a (interleukin 17A): PMID 18434325
- Il2 (interleukin 2): PMID 17028180, 16873067, 17922010, 23275607
- Skp2 (S-phase kinase-associated protein 2): PMID 18008005

Targets, direction not stated (1):
- Nfkb1 (nuclear factor of kappa light polypeptide gene enhancer in B cells 1, p105): PMID 20544860
